Causal activity model. Organism: Mus musculus.

1. activity of Naglu [PMID 18509511]
   is causally upstream of or within neurogenesis [PMID 18509511]

2. activity of Tlr4 [PMID 18509511]
   is causally upstream of or within neurogenesis [PMID 18509511]

3. activity of Myd88 [PMID 18509511]
   is causally upstream of or within neurogenesis [PMID 18509511]

4. activity of Naglu [PMID 18509511]
   is causally upstream of or within microglia differentiation [PMID 18509511]

5. activity of Naglu [PMID 18509511]
   is causally upstream of or within gene expression [PMID 18509511]

6. activity of Tlr4 [PMID 18509511]
   is causally upstream of or within microglia differentiation [PMID 18509511]

7. activity of Tlr4 [PMID 18509511]
   is causally upstream of or within gene expression [PMID 18509511]

8. activity of Myd88 [PMID 18509511]
   is causally upstream of or within microglia differentiation [PMID 18509511]

9. activity of Myd88 [PMID 18509511]
   is causally upstream of or within gene expression [PMID 18509511]

10. activity of Naglu [PMID 18509511]
   is causally upstream of or within heparan sulfate proteoglycan metabolic process [PMID 18509511]

11. activity of Naglu [PMID 18509511]
   is causally upstream of or within inflammatory response [PMID 18509511]

12. activity of Tlr4 [PMID 18509511]
   is causally upstream of or within inflammatory response [PMID 18509511]

13. activity of Myd88 [PMID 18509511]
   is causally upstream of or within inflammatory response [PMID 18509511]

Gene products: Myd88, Naglu, Tlr4

Model: Naglu mouse PMID:18509511